Bromocriptine
Homo sapiens, Comparative Toxicogenomics Database, MeSH D001971

Bromocriptine results in increased expression of protein:
- ATF3, HMOX1 (PMID 21867702)
- FSHB, LHB (PMID 86031)
- GH1 (PMID 772175)

Bromocriptine results in increased expression of mRNA:
- ATF3, HMOX1 (PMID 21867702)
- POMC (PMID 1325994)

Bromocriptine results in decreased activity of protein:
- CYP1A1, CYP1B1 (PMID 33814510)
- DBH (PMID 501350)

Bromocriptine results in decreased expression of protein:
- GH1 (PMID 19420816)
- INS (PMID 16803851)
- PRL (PMID 12161478)

Bromocriptine binds to protein:
- CYP3A4 (PMID 17198380)

Bromocriptine affects the expression of mRNA:
- DRD2 (PMID 20063113)

Bromocriptine results in increased localization of protein:
- NFE2L2 (PMID 21867702)

Bromocriptine results in increased expression of protein modified form:
- POMC (PMID 1325994)

Bromocriptine results in decreased secretion of protein:
- PRL (PMID 3660204)

Interactions in context:
- Bromocriptine inhibits the reaction [CYP3A4 protein results in increased oxidation of 7-benzyloxy-4-trifluoromethylcoumarin] (PMID 19299527)
- CYP3A4 protein affects the metabolism of Bromocriptine (PMID 15286053)
- DRD2 polymorphism results in increased susceptibility to Bromocriptine (PMID 16901644)
- Bromocriptine binds to and results in decreased activity of HTR7 protein (PMID 18996971, 19509219)
- [Bromocriptine binds to and results in decreased activity of HTR7 protein] inhibits the reaction [Colforsin results in increased abundance of Cyclic AMP] (PMID 19509219)
- Bromocriptine inhibits the reaction [Diethylstilbestrol results in increased secretion of PRL protein] (PMID 7168914)
- Bromocriptine inhibits the reaction [Nalorphine results in increased expression of PRL protein] (PMID 7106173)
- Bromocriptine inhibits the reaction [VIP protein results in increased expression of PRL protein] (PMID 6441721)

Effects on cell and tissue processes:
- Bromocriptine results in increased apoptotic process, in Pituitary Gland (PMID 9351990)
- Bromocriptine results in decreased leukocyte degranulation, in Cells (PMID 6693536)
- Bromocriptine results in increased lipid catabolic process (PMID 16803851)
- Bromocriptine affects regulation of blood pressure (PMID 16803851)
- Bromocriptine results in decreased regulation of blood pressure, in Cardiovascular System (PMID 16916433, 6206310, 6657650)
- Bromocriptine results in decreased regulation of cell size, in Cells (PMID 6693536)
- Bromocriptine results in increased vasodilation, in Cardiovascular System (PMID 6206310)
